ANGPTL4 (Homo sapiens): relations recorded in Comparative Toxicogenomics Database
Pathway Commons computed the links between genes from records about chemicals. Many just mean that two genes share a chemical or a treatment in the cited papers.

ANGPTL4 catalyses a step that precedes the step catalysed by AGT [PMID 16003179, 28842503]; LPL [PMID 15910848, 28842503]; PPARD [PMID 28842503, 29289645]; SCARB1 [PMID 17533223, 21291703, 28842503].
ANGPTL4 changes the state of APOA1 [PMID 28842503]; BID [PMID 20972769, 28842503]; GHRL [PMID 15998659, 28842503]; LDLR [PMID 6322751, 10395027, 28842503]; NOX1 [PMID 20832062, 28842503]; PPY [PMID 15998659, 28842503]; PYY [PMID 15998659, 28842503].
ANGPTL4 controls expression of AGPAT2 [PMID 28842503]; CD36 [PMID 28842503]; DGAT2 [PMID 28842503]; LPIN1 [PMID 28842503]; SREBF1 [PMID 28842503].
ANGPTL4 controls production of triglyceride [PMID 28842503].
ANGPTL4 has its expression controlled by NR1I2 [PMID 21127053]; PPARA [PMID 16197558, 19710929, 19934321]; PPARD [PMID 16197558, 24464939, 28962521, 29729928]; PPARG [PMID 16197558, 19710929, 19934321, 28962521, 29729928]; TET1 [PMID 34571076]; TGFB1 [PMID 30165855]; TNF [PMID 30547786].
ANGPTL4 is affected by 15-acetyldeoxynivalenol [PMID 23792671]; 17beta-estradiol [PMID 25321415, 30165855]; 2,2',4,4'-Tetrabromodiphenyl ether [PMID 35575305]; 2,2',5,5'-tetrachlorobiphenyl [PMID 36804509]; 2,2'-bipyridine [PMID 19924283]; 2,3,7,8-tetrachlorodibenzodioxine [PMID 16960034, 23625689, 33387578]; 2-palmitoylglycerol [PMID 37199045]; 3,3',4,4',5-pentachlorobiphenyl [PMID 35618242]; 3,3',5,5'-tetrabromobisphenol A [PMID 25172293, 34627044]; 4,4'-sulfonyldiphenol [PMID 30352284, 34627044]; 5-aza-2'-deoxycytidine [PMID 17908484, 21489049, 23300844, 34571076]; Acetylglucosamine [PMID 18047607]; Archazolid B [PMID 25218289]; BKM120 [PMID 36139627]; Bisphenol B [PMID 34627044]; CH-223191 [PMID 23625689, 28655636]; Clofop [PMID 16197558]; Copper [PMID 20971185, 24690739]; GW 501516 [PMID 16197558, 34627044]; Lactic Acid [PMID 30851411]; Manganese [PMID 17175027]; N(alpha)-methyl-L-tryptophan [PMID 31054353]; Polystyrenes [PMID 25102311]; Rosiglitazone [PMID 21172411, 21515302, 21622945, 25572481, 25596134, 28962521 and 1 more]; S-(1,2-dichlorovinyl)-L-cysteine [PMID 35811015].
ANGPTL4 is affected by Tetrachlorobisphenol A [PMID 34627044]; Tungsten carbide [PMID 18078969, 20105288]; acrolein [PMID 32699268]; adefovir pivoxil [PMID 25596134]; aflatoxin B1 [PMID 19770486, 27153756]; aflatoxin M1 [PMID 30928695]; all-trans-retinoic acid [PMID 15894607, 23724009, 23774253, 33167477]; alpha-pinene [PMID 32699268]; aristolochic acid A [PMID 33212167]; benzo[a]pyrene [PMID 20064835, 21569818, 22228805, 22316170, 27901495]; bisphenol A [PMID 25181051, 27685785, 30352284, 30816183, 30903817, 31601247 and 5 more]; bisphenol F [PMID 34627044]; cadmium atom [PMID 21120746]; cadmium dichloride [PMID 25596134, 26472689]; chloroacetaldehyde [PMID 25596134]; chloropicrin [PMID 26352163, 28476498]; cidofovir anhydrous [PMID 25596134]; ciglitazone [PMID 16197558]; cisplatin [PMID 20705681, 23300844, 25596134, 33545341]; clodronic acid [PMID 25596134]; clofibric acid [PMID 21214675]; cobalt atom [PMID 18078969, 20105288]; cobalt dichloride [PMID 19320972, 20105288, 22202117, 23052192]; copper(II) oxide [PMID 22077320]; copper(II) sulfate [PMID 19549813].
ANGPTL4 is affected by crotonaldehyde [PMID 20471460]; cyclosporin A [PMID 27989131]; deguelin [PMID 22745725]; diallyl trisulfide [PMID 28574600, 34995734]; diethyl maleate [PMID 33545341]; dioxygen [PMID 17175027, 19924283, 20880076, 22745725, 24403227, 25596134 and 2 more]; disulfiram [PMID 24690739]; doxorubicin [PMID 29803840]; entinostat [PMID 27188386]; ethanol [PMID 29432896]; fenfluramine [PMID 22140631]; fenofibrate [PMID 17118139, 25572481, 25596134, 27665778, 32741897]; flame retardant [PMID 27219277]; formaldehyde [PMID 28937961]; fulvestrant [PMID 31601247]; hexadecanoic acid [PMID 19710929, 19934321, 30547786]; ibuprofen [PMID 25596134]; indometacin [PMID 16984733, 19415698]; isobutanol [PMID 29432896]; leflunomide [PMID 28988120]; malathion [PMID 37047231]; manganese(II) chloride [PMID 17175027]; methylisothiazolinone [PMID 31629900]; methylmercury chloride [PMID 23458150, 28001369]; mono(2-ethylhexyl) phthalate [PMID 36695872].
ANGPTL4 is affected by nickel atom [PMID 12540486, 25583101, 34571076]; nickel dichloride [PMID 17312168, 21455298]; nickel sulfate [PMID 16166746, 17382205, 18832182]; nimesulide [PMID 19415698]; oleic acid [PMID 30547786]; ozone [PMID 17095637, 28652203, 32699268]; paclitaxel [PMID 20705681]; paracetamol [PMID 17562736, 25064622, 25458485, 29067470, 33387578]; perflubutane [PMID 23567314]; perfluorobutyric acid [PMID 23567314]; perfluorodecanoic acid [PMID 23567314]; perfluorododecanoic acid [PMID 23567314]; perfluoroheptanoic acid [PMID 23567314]; perfluorohexanesulfonic acid [PMID 23567314]; perfluorohexanoic acid [PMID 23567314]; perfluorononanoic acid [PMID 23567314, 32588087, 33138996]; perfluorooctane-1-sulfonic acid [PMID 19429403, 23567314, 36864359]; perfluorooctanoic acid [PMID 18467677, 23567314, 25868421, 27153767, 28511854, 32588087 and 2 more]; perfluoroundecanoic acid [PMID 23567314]; pioglitazone [PMID 30031879]; pirinixic acid [PMID 16357043, 16940010, 17118139, 17426115, 18301758, 18445702 and 5 more]; poly(ethylene glycol) [PMID 24888373]; polychlorobiphenyl [PMID 21334430]; progesterone [PMID 21795739]; protein kinase inhibitor [PMID 28003376].
ANGPTL4 is affected by quercetin [PMID 21632981]; rifampicin [PMID 21127053]; silicon dioxide [PMID 25351596]; sodium arsenite [PMID 20371982, 29301061, 34032870]; sodium dodecyl sulfate [PMID 31734321]; sotorasib [PMID 36139627]; sulforaphane [PMID 31838189]; temozolomide [PMID 31758290]; trametinib [PMID 36139627]; trichostatin A [PMID 21489049]; tris(2-butoxyethyl) phosphate [PMID 29024780]; troglitazone [PMID 19140230, 21515302, 25572481, 28973697]; valproic acid [PMID 21427059, 23179753, 23774253, 25064622, 25979313, 27188386 and 2 more]; vandetanib [PMID 16052530]; volatile organic compound [PMID 32699268]; zinc dichloride [PMID 22202117].